Reaction: Phosphatidylinositol 4,5-bisphosphate [side 1] = Phosphatidylinositol 4,5-bisphosphate [side 2]
Mass and charge balanced. Transport between compartments.

The same reaction in each source database:
- BiGG: Phosphatidylinositol 4,5-bisphosphate [nucleus] = Phosphatidylinositol 4,5-bisphosphate [cytosol]

Names: Phosphatidylinositol 4,5-bisphosphate nuclear transport (diffusion)

Source identifiers: BiGG PAIL45P_CHOtn
MetaNetX MNXR102331
